Pathway figure: ApoE4 is a major therapeutic target to prevent or slow Alzheimer disease and several other neurodegenerative disorders
Paper: Central Nervous System Lipoproteins. Robert W. Mahley. Arterioscler Thromb Vasc Biol. ;36(7):1305-1315. PMC4942259, F3
Automatic matches of the figure's words to Homo sapiens gene names (unchecked): APOE, CSF2, LAMC2, ASS1, FUT3, PARTICL

Caption: ApoE4 is a major therapeutic target to prevent or slow Alzheimer disease and several other neurodegenerative disorders. ApoE4 is synthesized primarily by astrocytes but to a lesser extent by neurons (injury to neurons stimulates apoE production). I, ApoE4 synthesis by neurons triggers neuron-specific proteolysis, generating a series of neurotoxic fragments that escape the secretory pathway and stimulate tau-phosphorylation and mitochondrial dysfunction. The unique structural feature of apoE4—domain interaction—is responsible for stimulating the proteolysis, and blocking apoE4 domain interaction with apoE4 structure correctors prevents the formation and the neurotoxic effects of the fragments and protects against neurodegeneration and impaired cognition. II, The accelerated degradation of apoE4 by astrocytes (and to a lesser extent the increased proteolysis of apoE4 in neurons) results in decreased apoE4 levels in the cerebrospinal fluid (CSF) and central nervous system (CNS). [It has been postulated that this contributes to decreased amyloid-β (Aβ) clearance.] In addition to lower levels of apoE4, apoE4 has a decreased lipid-binding capacity. ApoE4 domain interaction is also associated with decreased apoE4 levels and decreased affinity for lipids. ApoE4 structure correctors can restore the apoE4 levels and enhance lipid binding. ER indicates endoplasmic reticulum.
